Organism: Arabidopsis thaliana
Source: ATRM (Arabidopsis Transcriptional Regulatory Map)

Activated targets (1):
- ARR6 (AT5G62920), response regulator 6: PMID 14510141, 12045269, 11842139, 12417700, 15258171, 11691951

Regulon: ARR1 regulon
Regulator gene: AT3G16857, response regulator 1
